MNXR123656: RXN4FS-14.c

Reaction: GDP-alpha-D-mannose = GDP-alpha-D-glucose
Mass and charge balanced.
Compounds:
- GDP-alpha-D-mannose (MNXM1104188; chebi:57527), C16H23N5O16P2, charge -2, SMILES NC1=NC2=C(N=CN2[C@@H]2O[C@H](COP(=O)([O-])OP(=O)([O-])O[C@H]3O[C@H](CO)[C@@H](O)[C@H](O)[C@@H]3O)[C@@H](O)[C@H]2O)C(=O)N1
- GDP-alpha-D-glucose (MNXM731345; chebi:62230), C16H23N5O16P2, charge -2, SMILES NC1=NC2=C(N=CN2[C@@H]2O[C@H](COP(=O)([O-])OP(=O)([O-])O[C@H]3O[C@H](CO)[C@@H](O)[C@H](O)[C@H]3O)[C@@H](O)[C@H]2O)C(=O)N1
EC numbers: 5.1.3

The same reaction in each source database:
- MetaCyc RXN4FS-14: GDP-alpha-D-glucose => GDP-alpha-D-mannose
- ModelSEED rxn26761 (RXN4FS-14.c; GDP-alpha-D-glucose 2-epimerase): GDP-glucose = GDP-mannose
- ModelSEED rxn33755 (RXN4FS-14; GDP-alpha-D-glucose 2-epimerase; rxn1479_m): GDP-glucose = GDP-mannose
- ModelSEED rxn33757 (RXN4FS-14; GDP-alpha-D-glucose 2-epimerase; rxn1479_g): GDP-glucose = GDP-mannose
- ModelSEED rxn33765 (RXN4FS-14; GDP-alpha-D-glucose 2-epimerase; rxn1479_v): GDP-glucose = GDP-mannose
